cdca7a (ZFIN:ZDB-GENE-050417-29)
GO-CAM causal activity model. Organism: Danio rerio.

Annotated activities:
- cdca7a acts causally upstream of or within thymus development [mutant phenotype: PMID 23213226]
- cdca7a acts causally upstream of or within regulation of hematopoietic stem cell differentiation [mutant phenotype: PMID 25385755]
- cdca7a has no recorded molecular function [no data found: GO_REF:0000015]